Automatic matches of the figure's words to Homo sapiens gene names (unchecked): RIPK1, RIPK3, CASP8, FADD

Caption: Signaling pathways that induce necroptosis. During necroptosis, different stimuli are sensed by the cell receptor apoptotic signaling pathway including, TNF/TNFα, FASLG/FasL, and TNFSF10/TRAIL that subsequently lead to the activation of RIPK1 and RIPK3 kinases. The process is followed through different signaling pathways, such as ROS generation, mitochondrial hyperpolarization, lysosomal impairment, and finally ends up with signs of necrotic cell death. NPs can induce necroptosis by stimulation of DNA damage and organelle dysfunctions as well as ROS production.
Paper: Necrotic, apoptotic and autophagic cell fates triggered by nanoparticles. Reza Mohammadinejad, et al. Autophagy. 2019;15(1):4-33. PMC6287681, F2
Pathway figure: Signaling pathways that induce necroptosis
